MNXR157774: glucosyltransferase I LPS core synthesis

Reaction: UDP (MNXM1102128) + R1 glucosyl inner core oligosaccharide lipid A (MNXM149179) = UDP-alpha-D-glucose (MNXM1364019) + R1 inner core oligosaccharide lipid A E coli (MNXM149181)
Not balanced or not checked.
Compounds:
- UDP (MNXM1102128; chebi:58223), C9H11N2O12P2, charge -3, SMILES O=C1C=CN([C@@H]2O[C@H](COP(=O)([O-])OP(=O)([O-])[O-])[C@@H](O)[C@H]2O)C(=O)N1
- R1 glucosyl inner core oligosaccharide lipid A (MNXM149179; biggM:gicolipaAR1)
- UDP-alpha-D-glucose (MNXM1364019; chebi:58885), C15H22N2O17P2, charge -2, SMILES O=C1C=CN([C@@H]2O[C@H](COP(=O)([O-])OP(=O)([O-])O[C@H]3O[C@H](CO)[C@@H](O)[C@H](O)[C@H]3O)[C@@H](O)[C@H]2O)C(=O)N1
- R1 inner core oligosaccharide lipid A E coli (MNXM149181; biggM:icolipaAR1)

The same reaction in each source database:
- BiGG GLCTRA1 (glucosyltransferase I LPS core synthesis): H+ + UDP C9H11N2O12P2 + R1 glucosyl inner core oligosaccharide lipid A C137H220N2O68P4 = UDPglucose + R1 inner core oligosaccharide lipid A  E coli  C131H210N2O63P4
